PAGE4 (PAGE family member 4)
Homo sapiens, CollecTRI2

Regulator class: transcription cofactor
Content: signed links from curated resources and from text mining of abstracts (ExTRI2); counts in brackets are statements of an increase or a decrease

Activated targets (2):
- CDKN1A (cyclin dependent kinase inhibitor 1A): ExTRI2 (2 up, 0 down); PMID 25374899
- JUN (Jun proto-oncogene, AP-1 transcription factor subunit): ExTRI2 (4 up, 0 down); PMID 24559171, 26242913, 28289210

Repressed targets (3):
- CDH1 (cadherin 1): ExTRI2; PMID 32003504
- LPL (lipoprotein lipase): ExTRI2; PMID 12489849
- TNKS (tankyrase): ExTRI2; PMID 32698014

Targets with no sign in the literature, given a positive sign by the database's default rules (1):
- AR (androgen receptor): ExTRI2; PMID 29758263, 28289210
